MNXR107157: L-arabitol:NAD+ 1-oxidoreductase

Reaction: NADH (MNXM10) + L-arabinose (MNXM1369602) + H(+) (MNXM1) = L-arabinitol (MNXM740330) + NAD(+) (MNXM8)
Mass and charge balanced.
Compounds:
- NADH (MNXM10; chebi:57945), C21H27N7O14P2, charge -2, SMILES NC(=O)C1=CN([C@@H]2O[C@H](COP(=O)([O-])OP(=O)([O-])OC[C@H]3O[C@@H](N4C=NC5=C4N=CN=C5N)[C@H](O)[C@@H]3O)[C@@H](O)[C@H]2O)C=CC1
- L-arabinose (MNXM1369602; chebi:17535), C5H10O5, charge 0, SMILES OC1OC[C@H](O)[C@H](O)[C@H]1O
- H(+) (MNXM1; mnx:PROTON), H, charge 1, SMILES [H+]
- L-arabinitol (MNXM740330; chebi:18403), C5H12O5, charge 0, SMILES OC[C@H](O)C(O)[C@@H](O)CO
- NAD(+) (MNXM8; chebi:57540), C21H26N7O14P2, charge -1, SMILES NC(=O)C1=CC=C[N+]([C@@H]2O[C@H](COP(=O)([O-])OP(=O)([O-])OC[C@H]3O[C@@H](N4C=NC5=C4N=CN=C5N)[C@H](O)[C@@H]3O)[C@@H](O)[C@H]2O)=C1
EC numbers: 1.1.1.-; 1.1.1.21 (aldose reductase)

The same reaction in each source database:
- KEGG R01758 (L-arabitol:NAD+ 1-oxidoreductase): L-Arabitol + NAD+ <=> L-Arabinose + NADH + H+
- Rhea 25225: L-arabinitol + NAD(+) = L-arabinose + NADH + H(+)
- ModelSEED rxn01290 (L-Arabitol:NAD+ 1-oxidoreductase; R01758): NAD + L-Lyxitol = NADH + H+ + L-Arabinose
- VMH ABTLOR: Nicotinamide adenine dinucleotide + L-arabinitol => h + Nicotinamide adenine dinucleotide - reduced + L-arabinose
